Organism: Escherichia coli ATCC 8739
EC: 2.3.1.180
Copies in the complex: 2

Reactions catalysed:
a malonyl-[acp] + Hydrogen Ion + Acetyl-CoA => Carbon dioxide + Coenzyme A + acetoacetyl-[acp] 

Function:
Catalyzes the condensation reaction of fatty acid synthesis by the addition to an acyl acceptor of two carbons from malonyl-ACP. Catalyzes the first condensation reaction which initiates fatty acid synthesis and may therefore play a role in governing the total rate of fatty acid production. Possesses both acetoacetyl-ACP synthase and acetyl transacylase activities. Its substrate specificity determines the biosynthesis of branched-chain and/or straight-chain of fatty acids.

Enzyme or complex: Beta-ketoacyl-ACP synthase (3-oxoacyl-[acyl-carrier-protein] synthase 3, fabH, UniProt B1IUH4)